Citric Acid Cycle in Mycobacterium tuberculosis H37Rv
Subsystem of OptFlux repository model iNJ661m, a genome-scale metabolic model of Mycobacterium tuberculosis H37Rv. It holds 19 reactions and 29 genes.

1. pyruvate carboxylase (PC), EC 6.4.1.1
   ATP + Bicarbonate + Pyruvate => ADP + H + Oxaloacetate + Phosphate  (cytoplasm)
   Genes: dut or pca

2. Citrate lyase reversible (CITLr)
   Citrate <=> Acetate + Oxaloacetate  (cytoplasm)
   Genes: citE or Rv2075c

3. citrate synthase (CS), EC 2.3.3.1, 2.3.3.16, 2.3.3.3
   Acetyl-CoA + H2O + Oxaloacetate => Citrate + Coenzyme-A + H  (cytoplasm)
   Genes: citA or gltA2 or prpC

4. aconitase (ACONT), EC 4.2.1.3
   Citrate <=> Isocitrate  (cytoplasm)
   Genes: acn

5. isocitrate dehydrogenase NADP (ICDHy)
   Isocitrate + Nicotinamide-adenine-dinucleotide-phosphate => 2-Oxoglutarate + CO2 + Nicotinamide-adenine-dinucleotide-phosphate-reduced  (cytoplasm)
   Genes: icd1 or icd2

6. 2 oxoglutarate decarboxylase (OXGDC), EC 4.1.1.71
   2-Oxoglutarate + H => CO2 + Succinic-semialdehyde  (cytoplasm)
   Genes: Rv1248c

7. oxoglutarate dehydrogenase dihydrolipoamide S succinyltransferase (AKGDb), EC 2.3.1.61
   Coenzyme-A + S-Succinyldihydrolipoamide => Dihydrolipoamide + Succinyl-CoA  (cytoplasm)
   Genes: dlaT

8. pyruvate dehydrogenase dihydrolipoamide dehydrogenase (PDHc)
   Dihydrolipoamide + Nicotinamide-adenine-dinucleotide => H + Lipoamide + Nicotinamide-adenine-dinucleotide-reduced  (cytoplasm)
   Genes: lpdC or Rv0843

9. malate dehydrogenase (MDH), EC 1.1.1.299, 1.1.1.37
   L-Malate + Nicotinamide-adenine-dinucleotide <=> H + Nicotinamide-adenine-dinucleotide-reduced + Oxaloacetate  (cytoplasm)
   Genes: mdh

10. phosphoenolpyruvate carboxykinase GTP (PEPCK_re), EC 4.1.1.32
   GTP + Oxaloacetate <=> CO2 + GDP + Phosphoenolpyruvate  (cytoplasm)
   Genes: pckA

11. phosphoenolpyruvate carboxykinase (PPCKr)
   ATP + Oxaloacetate <=> ADP + CO2 + Phosphoenolpyruvate  (cytoplasm)
   Genes: pckA

12. succinyl CoA synthetase ADP forming (SUCOAS), EC 6.2.1.5
   ATP + Coenzyme-A + Succinate <=> ADP + Phosphate + Succinyl-CoA  (cytoplasm)
   Genes: sucC and sucD

13. fumarate reductase (FRD), EC 1.3.5.1
   Flavin-adenine-dinucleotide-reduced + Fumarate <=> Flavin-adenine-dinucleotide-oxidized + Succinate  (cytoplasm)
   Genes: frdA and frdB and frdC and frdD

14. succinate dehydrogenase (SUCD1i)
   Flavin-adenine-dinucleotide-oxidized + Succinate <=> Flavin-adenine-dinucleotide-reduced + Fumarate  (cytoplasm)
   Genes: (sdhC and sdhD and sdhA and sdhB) or (Rv0247c and sdhC and sdhD and sdhA) or (Rv0248c and sdhC and sdhD and sdhA)

15. fumarate reductase (FRD2)
   Fumarate + Menaquinol-8 <=> Menaquinone-8 + Succinate  (cytoplasm)
   Genes: (sdhC and sdhD and sdhA and sdhB) or (Rv0247c and sdhC and sdhD and sdhA) or (Rv0248c and sdhC and sdhD and sdhA)

16. fumarate reductase (FRD3), EC 1.3.99.1
   2-Demethylmenaquinol-8 + Fumarate <=> 2-Demethylmenaquinone-8 + Succinate  (cytoplasm)
   Genes: (sdhC and sdhD and sdhA and sdhB) or (Rv0247c and sdhC and sdhD and sdhA) or (Rv0248c and sdhC and sdhD and sdhA)

17. fumarate reductase (FRD5), EC 1.3.99.1
   Fumarate + Menaquinol-6 <=> Menaquinone-6 + Succinate  (cytoplasm)
   Genes: frdA and frdB and frdC and frdD

18. Propanoyl CoA succinate CoA transferase (PPCSCT), EC 2.8.3.1
   Propanoyl-CoA + Succinate => Propionate-n-C30 + Succinyl-CoA  (cytoplasm)

19. fumarase (FUM), EC 4.2.1.2
   Fumarate + H2O <=> L-Malate  (cytoplasm)
   Genes: fum